EC 1.13.11.49: chlorite O2-lyase

Other names: chlorite dismutase
Class: Oxidoreductases (EC 1.-.-.-) > Acting on single donors with incorporation of molecular oxygen (oxygenases). The oxygen incorporated need not be derived from O2 (EC 1.13.-.-) > With incorporation of two atoms of oxygen (EC 1.13.11.-)
Reaction catalysed:
- chloride + O2 = chlorite
Rhea reactions: chloride + O2 = chlorite (RHEA:21404)
Comments:
- Reaction occurs in the reverse direction in chlorate- and perchlorate-reducing bacteria.
- There is no activity when chlorite is replaced by hydrogen peroxide, perchlorate, chlorate or nitrite.
- The term 'chlorite dismutase' is misleading as the reaction does not involve dismutation/disproportionation.
Cofactors recorded on its proteins: heme b (2)

Swiss-Prot proteins (2 in 2 organisms):
- Dechloromonas aromatica (strain RCB): Daro_2580 (Q47CX0)
- Ideonella dechloratans: cld (Q9F437)
